Pathway figure: Kruppel-Like Transcription Factors (KLF) in Nanotechnology
Paper: Decoding the Kruppel-like Transcription Factors in Atherosclerosis: Insight from Molecular and Translational Perspectives. Yiyang Cao, et al. Int J Mol Sci. 2025 Dec;26(23). PMC12692229, F4
Automatic matches of the figure's words to Homo sapiens gene names (unchecked): KLF4, KLF5, KLF2

Caption: Kruppel-Like Transcription Factors (KLF) in Nanotechnology. Six types of nanomaterials are commonly used in atherosclerotic nanomedicine: micelles, liposomes, polymer nanoparticles, dendritic polymers, carbon nanotubes, and crystalline metals. Exposure of multi-walled carbon nanotubes to normal smooth muscle cells (SMCs) induced the upregulation of KLF4 and KLF5, stimulating the transformation of normal SMCs into synthetic-type SMCs and contributing to plaque proliferation, which should be avoided. Currently, there are two successful nanotechnology interventions targeting KLFs: (1) Hyaluronic acid-modified cationic liposomes (HA-CLPs) load miR-153-3p, which, after being delivered into cells, inhibits the expression of KLF5 and downregulates the NF-κB pathway. This is applied for the treatment of myocardial infarction. (2) Additionally, nitric oxide-releasing nanoparticles, such as GSTπ-responsive nitric oxide (NO)-releasing prodrugs, are encapsulated in redox-responsive silica nanocarriers, enabling controlled NO release in a localized high-glutathione environment characteristic of atherosclerotic plaques. This targeted delivery allows NO to activate the intracellular cGMP pathway, which in turn upregulates KLF2 expression and exerts therapeutic effects
